A lipid-related gene of Macaca mulatta (LIPID MAPS Proteome Database).

The entry described above is SPHKAP, SPHK1 interactor, AKAP domain containing (Macaca mulatta).